Role of CYP2A6 in nicotine degradation pathways IV and V (Human).
Organism: Homo sapiens
Type: Gene Ontology causal activity model
General: Nicotine degradation occur through different pathways involving many steps and enzymes that need to be curated with GO-CAM in order to get the full picture. nicotine degradation I (pyridine pathway) nicotine degradation II (pyrrolidine pathway) nicotine degradation III (VPP pathway) nicotine degradation IV MF GO terms reviewed by Elisabeth Coudert. nicotine degradation V

Activities:
1. oxidoreductase activity, acting on paired donors, with oxidation of a pair of donors resulting in the reduction of molecular oxygen to two molecules of water, enabled by CYP2A6 [direct assay: PMID 8937855]
   (S)-nicotinium(1+) => Nicotine imine [PMID 8937855]
   occurs in: endoplasmic reticulum membrane (part of liver) [PMID 1944238]
   part of: nicotine catabolic process [PMID 8937855]
   General: Specific reaction identifier is RHEA:90007

2. oxidoreductase activity, acting on the aldehyde or oxo group of donors, oxygen as acceptor, enabled by AOX1 [direct assay: PMID 14709625]
   Nicotine imine => (-)-cotinine [PMID 14709625]
   occurs in: cytosol (part of liver) [PMID 8937855]
   part of: nicotine catabolic process [PMID 14709625]

3. oxidoreductase activity, acting on paired donors, with incorporation or reduction of molecular oxygen, reduced flavin or flavoprotein as one donor, and incorporation of one atom of oxygen, enabled by CYP2A6 [direct assay: PMID 8627511]
   (-)-cotinine => trans-3-hydroxycotinine [PMID 8627511]
   occurs in: endoplasmic reticulum membrane (part of liver) [PMID 8627511]
   part of: nicotine catabolic process [PMID 8627511]

Gene products: AOX1, CYP2A6